# (R)-malate hydro-lyase
KEGG reaction R02419

Equation:
(R)-Malate <=> Maleic acid + H2O

Compounds:
H2O (C00001, H2O)
(R)-Malate (C00497, C4H6O5)
Maleic acid (C01384, C4H4O4)

Substrate-product pairs:
(R)-Malate / Maleic acid (RC00443)

Pathways:
Butanoate metabolism (map00650)
Metabolic pathways (map01100)

Enzymes:
maleate hydratase (EC 4.2.1.31)

Cross-references:
RHEA: 23695
